EC 1.1.1.30: 3-hydroxybutyrate dehydrogenase (BRENDA) (part 1 of 4)
Reaction: (R)-3-hydroxybutanoate + NAD+ = acetoacetate + NADH + H+
Class: Oxidoreductases > Acting on the CH-OH group of donors > With NAD+ or NADP+ as acceptor
Synonyms: 3-D-hydroxybutyrate dehydrogenase, 3-HBDH, 3-hydroxybutyrate dehydrogenase, 3-hydroxybutyrate dehydrogenase 2, 3-hydroxybutyrate dehydrogenase-2, 3HBDH, acetoacetyl-CoA reductase, BDH, BDH1, BDH2, BDH3, BdhA, beta-hydroxybutyrate dehydrogenase, beta-hydroxybutyric acid dehydrogenase, beta-hydroxybutyric dehydrogenase, D(-)-3-hydroxybutyrate dehydrogenase, D-(-)-3-hydroxybutyrate dehydrogenase, D-3-hydroxybutyrate dehydrogenase, D-beta-hydroxybutyrate dehydrogenase, DHRS6, HBD, HBDH, hydroxybutyrate oxidoreductase, More, NAD-beta-hydroxybutyrate dehydrogenase, Psyc_1428
KEGG pathways: Butanoate metabolism
MetaCyc pathways: ketogenesis; ketolysis

Protein in Pseudomonas fragi: Q5KST5 (recombinant enzyme) [Nakajima 2005]; Q5KST5 [Ito 2006, Nakashima 2009]
Substrates and products in Pseudomonas fragi: (R)-3-hydroxybutanoate + NAD+ -> acetoacetate + NADH [Ito 2006]; (R)-3-hydroxybutanoate + NADP+ -> acetoacetate + NADPH (activity with NADP+ is 2% of the activity with NAD+) [Ito 2006]; L-threonine + NAD+ -> ? [Ito 2006]; D-3-hydroxybutyrate + NAD+ <=> acetoacetate + NADH + H+ [Nakashima 2009]
Cofactors in Pseudomonas fragi: NAD+ [Ito 2006]; NADP+ (2% of the activity with NAD+) [Ito 2006]
Inhibitors (-) in Pseudomonas fragi: cacodylate (competitive) [Ito 2006]; dimethyl malonate [Ito 2006]; DL-2-hydroxybutyrate [Ito 2006]; DL-lactate [Ito 2006]; malonate [Ito 2006]; L-3-hydroxybutyrate (is a competitive inhibitor) [Nakashima 2009]
Ki in Pseudomonas fragi: 0.81 mM for DL-2-hydroxybutyrate [Ito 2006]; 0.9 mM for DL-lactate [Ito 2006]; 3.8 mM for malonate [Ito 2006]; 5.6 mM for cacodylate [Ito 2006]; 80 mM for dimethyl malonate [Ito 2006]
KM in Pseudomonas fragi: 0.13 mM for NAD+ [Ito 2006]; 1.2 mM for (R)-3-hydroxybutanoate [Ito 2006]; 7.4 mM for NADP+ [Ito 2006]; 388 mM for L-threonine [Ito 2006]; 0.01 mM for NADH (wild-type) [Nakashima 2009]; 0.02 mM for NADH (mutant T190S) [Nakashima 2009]; 0.03 mM for NADH (mutant L215V) [Nakashima 2009]; 0.1 mM for NADH (mutant T190A) [Nakashima 2009]; 0.12 mM for NAD+ (mutant H6-K152R) [Nakashima 2009]; 0.12 mM for NAD+ (mutant H6-Q196A) [Nakashima 2009]; 0.12 mM for NAD+ (mutant H6-Q196E) [Nakashima 2009]; 0.17 mM for NAD+ (H6-HBDH) [Nakashima 2009]; 0.19 mM for NAD+ (mutant H6-Q94A) [Nakashima 2009]; 0.2 mM for NAD+ (mutant H6-Q196N) [Nakashima 2009]; 0.21 mM for NAD+ (mutant H6-W187Y) [Nakashima 2009]; 0.24 mM for NAD+ (wild-type) [Nakashima 2009]; 0.24 mM for NAD+ (mutant H6-W187F) [Nakashima 2009]; 0.29 mM for NAD+ (mutant L215V) [Nakashima 2009]; 0.35 mM for NAD+ (mutant H6-H144A) [Nakashima 2009]; 0.37 mM for acetoacetate (wild-type) [Nakashima 2009]; 0.49 mM for NAD+ (mutant H6-W257F) [Nakashima 2009]; 0.5 mM for NADH (mutant L215A) [Nakashima 2009]; 0.69 mM for NAD+ (mutant T190C) [Nakashima 2009]; 0.71 mM for NAD+ (mutant T190S) [Nakashima 2009]; 0.74 mM for NAD+ (mutant H6-W257Y) [Nakashima 2009]; 0.76 mM for NAD+ (mutant H6-W187A) [Nakashima 2009]; 0.8 mM for D-3-hydroxybutyrate (wild-type) [Nakashima 2009]; 0.88 mM for D-3-hydroxybutyrate (H6-HBDH) [Nakashima 2009]; 0.88 mM for NAD+ (mutant H6-W187T) [Nakashima 2009]; 0.95 mM for NAD+ (mutant H6-W257A) [Nakashima 2009]; 1.1 mM for acetoacetate (mutant T190S) [Nakashima 2009]; 1.2 mM for D-3-hydroxybutyrate (mutant H6-W187Y) [Nakashima 2009]; 1.3 mM for D-3-hydroxybutyrate (mutant H6-W187F) [Nakashima 2009]; 1.3 mM for acetoacetate (mutant L215V) [Nakashima 2009]; 1.5 mM for NAD+ (mutant L215A) [Nakashima 2009]; 1.5 mM for NADH (mutant T190C) [Nakashima 2009]; 2.2 mM for NAD+ (mutant T190A) [Nakashima 2009]; 3.4 mM for D-3-hydroxybutyrate (mutant L215V) [Nakashima 2009]; 3.7 mM for D-3-hydroxybutyrate (mutant T190S) [Nakashima 2009]; 7.7 mM for acetoacetate (mutant T190C) [Nakashima 2009]; 8.3 mM for acetoacetate (mutant L215A) [Nakashima 2009]; 9.2 mM for D-3-hydroxybutyrate (mutant L215A) [Nakashima 2009]; 25 mM for D-3-hydroxybutyrate (mutant H6-H144A) [Nakashima 2009]; 25 mM for D-3-hydroxybutyrate (mutant T190A) [Nakashima 2009]; 30 mM for D-3-hydroxybutyrate (mutant H6-Q94A) [Nakashima 2009]; 31 mM for D-3-hydroxybutyrate (mutant H6-K152R) [Nakashima 2009]; 32 mM for acetoacetate (mutant T190A) [Nakashima 2009]
KM in Pseudomonas fragi: 36 mM for D-3-hydroxybutyrate (mutant T190C) [Nakashima 2009]; 47 mM for D-3-hydroxybutyrate (mutant H6-Q196A) [Nakashima 2009]; 51 mM for D-3-hydroxybutyrate (mutant H6-Q196N) [Nakashima 2009]; 61 mM for D-3-hydroxybutyrate (mutant H6-W257A) [Nakashima 2009]; 65 mM for D-3-hydroxybutyrate (mutant H6-W257Y) [Nakashima 2009]; 83 mM for D-3-hydroxybutyrate (mutant H6-Q196E) [Nakashima 2009]; 83 mM for D-3-hydroxybutyrate (mutant H6-W257F) [Nakashima 2009]; 84 mM for D-3-hydroxybutyrate (mutant H6-W187T) [Nakashima 2009]; 100 mM for D-3-hydroxybutyrate (mutant H6-W187A) [Nakashima 2009]
kcat in Pseudomonas fragi: 4.5 s-1 for acetoacetate (mutant T190A) [Nakashima 2009]; 5.1 s-1 for acetoacetate (mutant T190C) [Nakashima 2009]; 6.1 s-1 for D-3-hydroxybutyrate (mutant T190C) [Nakashima 2009]; 6.7 s-1 for D-3-hydroxybutyrate (mutant H6-W257A) [Nakashima 2009]; 7.2 s-1 for D-3-hydroxybutyrate (mutant H6-W187T) [Nakashima 2009]; 12 s-1 for D-3-hydroxybutyrate (mutant H6-W257Y) [Nakashima 2009]; 21 s-1 for D-3-hydroxybutyrate (mutant H6-H144A) [Nakashima 2009]; 22 s-1 for D-3-hydroxybutyrate (mutant H6-Q196N) [Nakashima 2009]; 22 s-1 for D-3-hydroxybutyrate (mutant T190A) [Nakashima 2009]; 29 s-1 for D-3-hydroxybutyrate (mutant H6-W187A) [Nakashima 2009]; 30 s-1 for acetoacetate (mutant L215A) [Nakashima 2009]; 70 s-1 for D-3-hydroxybutyrate (mutant L215A) [Nakashima 2009]; 83 s-1 for D-3-hydroxybutyrate (mutant H6-Q196E) [Nakashima 2009]; 87 s-1 for acetoacetate (mutant L215V) [Nakashima 2009]; 88 s-1 for D-3-hydroxybutyrate (mutant H6-W257F) [Nakashima 2009]; 99 s-1 for D-3-hydroxybutyrate (mutant H6-Q196A) [Nakashima 2009]; 110 s-1 for D-3-hydroxybutyrate (mutant H6-K152R) [Nakashima 2009]; 120 s-1 for acetoacetate (wild-type) [Nakashima 2009]; 125 s-1 for acetoacetate (mutant T190S) [Nakashima 2009]; 140 s-1 for D-3-hydroxybutyrate (mutant H6-Q94A) [Nakashima 2009]; 180 s-1 for D-3-hydroxybutyrate (mutant H6-W187Y) [Nakashima 2009]; 310 s-1 for D-3-hydroxybutyrate (H6-HBDH) [Nakashima 2009]; 310 s-1 for D-3-hydroxybutyrate (mutant H6-W187F) [Nakashima 2009]; 370 s-1 for D-3-hydroxybutyrate (wild-type) [Nakashima 2009]; 435 s-1 for D-3-hydroxybutyrate (mutant L215V) [Nakashima 2009]; 705 s-1 for D-3-hydroxybutyrate (mutant T190S) [Nakashima 2009]
Variants in Pseudomonas fragi: H144A (catalytic efficiency (kcat/Km) is 0.2% of the activity of wild-type HBDH) [Nakashima 2009]; K152A (no activity) [Nakashima 2009]; K152E (very low activity) [Nakashima 2009]; K152Q (very low activity) [Nakashima 2009]; K152R (retains a significant level of activity) [Nakashima 2009]; L215A (both Km and kcat values are largely affected and the catalytic efficiency (kcat/Km) is less than 3% that of the wild-type enzyme) [Nakashima 2009]; L215V (Km values increase 3.5- and 4.3fold and the kcat values are 73-118% those of the wild-type toward D-3-hydroxybutyrate and acetoacetate, respectively. Mutation does not significantly change Km and kcat toward NAD+ and NADH) [Nakashima 2009]; Q196A (kcat/Km value is 0.6% that of the wild-type) [Nakashima 2009]; Q196E (substantially reduced activity) [Nakashima 2009]; Q196N (substantially reduced activity) [Nakashima 2009]; Q94A (catalytic efficiency (kcat/Km) is 1.4% of the activity of wild-type HBDH) [Nakashima 2009]; T190A (activity decreases to 0.1% that of the wild-type enzyme) [Nakashima 2009]; T190C (decreased activity) [Nakashima 2009]; T190S (retains 37% of the activity) [Nakashima 2009]; W187A (very low activity) [Nakashima 2009]; W187F (shows significant activity levels, 65% that of the wild-type enzyme) [Nakashima 2009]; W187T (shows faint activity) [Nakashima 2009]; W187Y (shows significant activity levels, 41% that of the wild-type enzyme) [Nakashima 2009]; W257A (no activity) [Nakashima 2009]; W257F (shows low activity levels, 2% that of the wild-type enzyme) [Nakashima 2009]; W257Y (shows low activity levels, 1% that of the wild-type enzyme) [Nakashima 2009]; Y155F (no activity) [Nakashima 2009]
Subunits in Pseudomonas fragi: x * 27000, SDS-PAGE [Ito 2006]
Molecular weight in Pseudomonas fragi: 27000 Da (x * 27000, SDS-PAGE) [Ito 2006]
pH optimum in Pseudomonas fragi: 7 (reduction) [Ito 2006]; 8.5 (dehydrogenation) [Ito 2006]; 8.5 [Nakashima 2009]
Crystal structure in Pseudomonas fragi: hanging-drop vapour-diffusion method using PEG 3000 as a precipitating agent. The crystals belong to the orthorhombic group P2(1)2(1)2, with unit-cell parameters a = 64.3, b = 99.0, c = 110.2 A. The crystals are most likely to contain two tetrameric subunits in the asymmetric unit [Nakajima 2005]; hanging-drop vapor-diffusion method, ligand-free enzyme and enzyme-NAD+ complex, 2.0 A resolution [Ito 2006]; crystals of ternary complex of HBDH-NAD+-L-3-hydroxybutyrate and the binary complex of HBDH-NAD+. The former structure shows a closed-form conformation, which is considered an active form for catalysis, while the latter stays mostly in a open-form conformation. Crystals of mutants T190S and T190A [Nakashima 2009]
Cloning in Pseudomonas fragi: efficiently expressed in Escherichia coli cells harboring pHBDH11 [Ito 2006]; wild-type and mutants expressed in Escherichia coli XL1Blue harbouring pHBDH11. Wild-type HBDH and mutants containing an N-terminal His-tag expressed in Escherichia coli XL1Blue using pQE30 as a vector [Nakashima 2009]
Purification in Pseudomonas fragi: recombinant [Ito 2006]; wild-type and mutants purified by metal chelating affinity chromatography followed by ion-exchange chromatography [Nakashima 2009]
Names used in Pseudomonas fragi: D-3-hydroxybutyrate dehydrogenase [Nakajima 2005]; HBDH [Nakashima 2009]

Protein in Alcaligenes faecalis: DF183_01165 (D0VWQ0) [Hoque 2008, Hoque 2009, Kanazawa 2016, Yeon 2014, Yeon 2016]; studied in [Yeon 2013]
Reaction and mechanism in Alcaligenes faecalis: (R)-3-hydroxybutanoate + NAD+ = acetoacetate + NADH + H+ (the enzyme shows a dynamical reaction mechanism. In the catalytic site, a water molecule is trapped by the catalytic Tyr155 and Ser142 residues in the vicinity of the bound NAD+ and acetate, substrate binding structure, overview) [Hoque 2008]
Natural substrates and products in Alcaligenes faecalis: (R)-3-hydroxybutanoate + NAD+ <=> acetoacetate + NADH [Hoque 2008]; (R)-3-hydroxybutanoate + NAD+ <=> acetoacetate + NADH + H+ [Yeon 2013, Kanazawa 2016]; acetoacetate + NADH + H+ -> (R)-3-hydroxybutanoate + NAD+ [Yeon 2014, Yeon 2016]
Substrates and products in Alcaligenes faecalis: D-3-hydroxybutyrate + NAD+ <=> acetoacetate + NADH + H+ (the reversible reactions occur by shuttle movements of a hydrogen negative ion from the C3 atom of the substrate to the C4 atom of NAD+ and from the C4 atom of NADH to the C3 atom of the product. The reaction may be further coupled to the withdrawal of a proton from the hydroxyl group of the substrate by the ionized Tyr155 residue) [Hoque 2009]; no activity of the wild-type enzyme with levulinic acid, enzyme mutant H144L/W187F is active with levulinic acid producing 4-hydroxyvaleric acid [Yeon 2013]; levulinic acid + NADH + H+ -> 4-hydroxyvaleric acid + NAD+ (only the recombinant wild type enzyme with N-terminal His-tag shows activity with levulinic acid) [Yeon 2014]; levulinic acid + NADH + H+ -> 4-hydroxyvaleric acid + NAD+ (the wild type enzyme shows low activity with levulinic acid, while it's a good substrate for mutant enzyme H144L/W187F) [Yeon 2016]
Cofactors in Alcaligenes faecalis: NAD+ (NAD+ is bound in a large cleft in the domain. The diphosphate group of NAD+ is covered by the small additional domain, which is supported by two extended arms allowing domain movement) [Hoque 2008]; NAD+ [Hoque 2009, Yeon 2013, Kanazawa 2016]; NADH [Hoque 2009, Yeon 2014, Yeon 2016]
Inhibitors (-) in Alcaligenes faecalis: malonate [Kanazawa 2016]; methylmalonate [Kanazawa 2016]
KM in Alcaligenes faecalis: 0.17 mM for acetoacetate (recombinant enzyme with N-terminal His-tag, at pH 6.5 and 30°C) [Yeon 2014]; 0.63 mM for levulinic acid (recombinant mutant enzyme W187F with N-terminal His-tag, at pH 6.5 and 30°C) [Yeon 2014]; 0.64 mM for levulinic acid (recombinant mutant enzyme H144L/W187F with N-terminal His-tag, at pH 6.5 and 30°C) [Yeon 2014]; 0.78 mM for levulinic acid (recombinant wild type enzyme with N-terminal His-tag, at pH 6.5 and 30°C) [Yeon 2014]; 0.91 mM for levulinic acid (recombinant mutant enzyme H144L with N-terminal His-tag, at pH 6.5 and 30°C) [Yeon 2014]; 8.25 mM for levulinic acid (recombinant mutant enzyme H144L/W187F with C-terminal His-tag, at pH 6.5 and 30°C) [Yeon 2014]; 10.47 mM for acetoacetate (recombinant enzyme with C-terminal His-tag, at pH 6.5 and 30°C) [Yeon 2014]; 16.98 mM for levulinic acid (recombinant mutant enzyme H144L with C-terminal His-tag, at pH 6.5 and 30°C) [Yeon 2014]; 0.63 mM for levulinic acid (mutant enzyme H144L/W187L, at pH 6.5 and 30°C) [Yeon 2016]; 0.63 mM for levulinic acid (mutant enzyme W187F, at pH 6.5 and 30°C) [Yeon 2016]; 0.64 mM for levulinic acid (mutant enzyme H144L/W187F, at pH 6.5 and 30°C) [Yeon 2016]; 0.78 mM for levulinic acid (wild type enzyme, at pH 6.5 and 30°C) [Yeon 2016]; 0.91 mM for levulinic acid (mutant enzyme H144L, at pH 6.5 and 30°C) [Yeon 2016]; 1.72 mM for levulinic acid (mutant enzyme H144F, at pH 6.5 and 30°C) [Yeon 2016]; 2.81 mM for levulinic acid (mutant enzyme H144I, at pH 6.5 and 30°C) [Yeon 2016]; 3.84 mM for levulinic acid (mutant enzyme H144V, at pH 6.5 and 30°C) [Yeon 2016]; 4-5.4 mM for levulinic acid (mutant enzyme W187I, at pH 6.5 and 30°C) [Yeon 2016]; 9.87 mM for levulinic acid (mutant enzyme H144A, at pH 6.5 and 30°C) [Yeon 2016]; 13.03 mM for levulinic acid (mutant enzyme H144L/W187A, at pH 6.5 and 30°C) [Yeon 2016]; 13.49 mM for levulinic acid (mutant enzyme W187L, at pH 6.5 and 30°C) [Yeon 2016]; 25.57 mM for levulinic acid (mutant enzyme H144L/W187V, at pH 6.5 and 30°C) [Yeon 2016]; 25.76 mM for levulinic acid (mutant enzyme H144L/W187I, at pH 6.5 and 30°C) [Yeon 2016]; 36.83 mM for levulinic acid (mutant enzyme W187A, at pH 6.5 and 30°C) [Yeon 2016]; 42.1 mM for levulinic acid (mutant enzyme W187V, at pH 6.5 and 30°C) [Yeon 2016]
kcat in Alcaligenes faecalis: 0.006 s-1 for levulinic acid (recombinant wild type enzyme with N-terminal His-tag, at pH 6.5 and 30°C) [Yeon 2014]; 0.019 s-1 for levulinic acid (recombinant mutant enzyme W187F with N-terminal His-tag, at pH 6.5 and 30°C) [Yeon 2014]; 0.028 s-1 for levulinic acid (recombinant mutant enzyme H144L with C-terminal His-tag, at pH 6.5 and 30°C) [Yeon 2014]; 0.06 s-1 for levulinic acid (recombinant mutant enzyme H144L with N-terminal His-tag, at pH 6.5 and 30°C) [Yeon 2014]; 0.079 s-1 for levulinic acid (recombinant mutant enzyme H144L/W187F with C-terminal His-tag, at pH 6.5 and 30°C) [Yeon 2014]; 0.164 s-1 for levulinic acid (recombinant mutant enzyme H144L/W187F with N-terminal His-tag, at pH 6.5 and 30°C) [Yeon 2014]; 4.9 s-1 for acetoacetate (recombinant enzyme with C-terminal His-tag, at pH 6.5 and 30°C) [Yeon 2014]; 97.16 s-1 for acetoacetate (recombinant enzyme with N-terminal His-tag, at pH 6.5 and 30°C) [Yeon 2014]; 0.00016 s-1 for levulinic acid (mutant enzyme W187A, at pH 6.5 and 30°C) [Yeon 2016]; 0.0003 s-1 for levulinic acid (mutant enzyme W187I, at pH 6.5 and 30°C) [Yeon 2016]; 0.0003 s-1 for levulinic acid (mutant enzyme W187V, at pH 6.5 and 30°C) [Yeon 2016]; 0.00084 s-1 for levulinic acid (mutant enzyme H144A, at pH 6.5 and 30°C) [Yeon 2016]; 0.00122 s-1 for levulinic acid (mutant enzyme H144L/W187A, at pH 6.5 and 30°C) [Yeon 2016]; 0.002 s-1 for levulinic acid (mutant enzyme H144L/W187V, at pH 6.5 and 30°C) [Yeon 2016]; 0.00289 s-1 for levulinic acid (mutant enzyme H144L/W187I, at pH 6.5 and 30°C) [Yeon 2016]; 0.00465 s-1 for levulinic acid (mutant enzyme W187L, at pH 6.5 and 30°C) [Yeon 2016]; 0.00766 s-1 for levulinic acid (mutant enzyme H144V, at pH 6.5 and 30°C) [Yeon 2016]; 0.00768 s-1 for levulinic acid (wild type enzyme, at pH 6.5 and 30°C) [Yeon 2016]; 0.00921 s-1 for levulinic acid (mutant enzyme H144F, at pH 6.5 and 30°C) [Yeon 2016]; 0.01069 s-1 for levulinic acid (mutant enzyme H144I, at pH 6.5 and 30°C) [Yeon 2016]; 0.02969 s-1 for levulinic acid (mutant enzyme W187F, at pH 6.5 and 30°C) [Yeon 2016]; 0.06594 s-1 for levulinic acid (mutant enzyme H144L, at pH 6.5 and 30°C) [Yeon 2016]; 0.07107 s-1 for levulinic acid (mutant enzyme H144L/W187L, at pH 6.5 and 30°C) [Yeon 2016]; 0.2565 s-1 for levulinic acid (mutant enzyme H144L/W187F, at pH 6.5 and 30°C) [Yeon 2016]
kcat/KM in Alcaligenes faecalis: 0.47 mM-1 s-1 for acetoacetate (recombinant enzyme with C-terminal His-tag, at pH 6.5 and 30°C) [Yeon 2014]; 1.62 mM-1 s-1 for levulinic acid (recombinant mutant enzyme H144L with C-terminal His-tag, at pH 6.5 and 30°C) [Yeon 2014]; 7.68 mM-1 s-1 for levulinic acid (recombinant wild type enzyme with N-terminal His-tag, at pH 6.5 and 30°C) [Yeon 2014]; 9.63 mM-1 s-1 for levulinic acid (recombinant mutant enzyme H144L/W187F with C-terminal His-tag, at pH 6.5 and 30°C) [Yeon 2014]; 29.69 mM-1 s-1 for levulinic acid (recombinant mutant enzyme W187F with N-terminal His-tag, at pH 6.5 and 30°C) [Yeon 2014]; 65.94 mM-1 s-1 for levulinic acid (recombinant mutant enzyme H144L with N-terminal His-tag, at pH 6.5 and 30°C) [Yeon 2014]; 256.5 mM-1 s-1 for levulinic acid (recombinant mutant enzyme H144L/W187F with N-terminal His-tag, at pH 6.5 and 30°C) [Yeon 2014]; 560.1 mM-1 s-1 for acetoacetate (recombinant enzyme with N-terminal His-tag, at pH 6.5 and 30°C) [Yeon 2014]; 0.006 mM-1 s-1 for levulinic acid (wild type enzyme, at pH 6.5 and 30°C) [Yeon 2016]; 0.006 mM-1 s-1 for levulinic acid (mutant enzyme W187A, at pH 6.5 and 30°C) [Yeon 2016]; 0.008 mM-1 s-1 for levulinic acid (mutant enzyme H144A, at pH 6.5 and 30°C) [Yeon 2016]; 0.013 mM-1 s-1 for levulinic acid (mutant enzyme W187V, at pH 6.5 and 30°C) [Yeon 2016]; 0.014 mM-1 s-1 for levulinic acid (mutant enzyme W187I, at pH 6.5 and 30°C) [Yeon 2016]; 0.016 mM-1 s-1 for levulinic acid (mutant enzyme H144F, at pH 6.5 and 30°C) [Yeon 2016]; 0.016 mM-1 s-1 for levulinic acid (mutant enzyme H144L/W187A, at pH 6.5 and 30°C) [Yeon 2016]; 0.019 mM-1 s-1 for levulinic acid (mutant enzyme W187F, at pH 6.5 and 30°C) [Yeon 2016]; 0.03 mM-1 s-1 for levulinic acid (mutant enzyme H144I, at pH 6.5 and 30°C) [Yeon 2016]; 0.03 mM-1 s-1 for levulinic acid (mutant enzyme H144V, at pH 6.5 and 30°C) [Yeon 2016]; 0.045 mM-1 s-1 for levulinic acid (mutant enzyme H144L/W187L, at pH 6.5 and 30°C) [Yeon 2016]; 0.051 mM-1 s-1 for levulinic acid (mutant enzyme H144L/W187V, at pH 6.5 and 30°C) [Yeon 2016]; 0.06 mM-1 s-1 for levulinic acid (mutant enzyme H144L, at pH 6.5 and 30°C) [Yeon 2016]; 0.063 mM-1 s-1 for levulinic acid (mutant enzyme W187L, at pH 6.5 and 30°C) [Yeon 2016]; 0.074 mM-1 s-1 for levulinic acid (mutant enzyme H144L/W187I, at pH 6.5 and 30°C) [Yeon 2016]; 0.164 mM-1 s-1 for levulinic acid (mutant enzyme H144L/W187F, at pH 6.5 and 30°C) [Yeon 2016]
Function in Alcaligenes faecalis: Gln94, His144, Lys152, and Gln196 form hydrogen bonds with carboxyl and/or ketone group of acetoacetate, Trp187, Trp257 form hydrophobic interactions with the carbon atoms of acetoacetate, and Ser142 and Tyr155 are directly related to the catalytic mechanism [Yeon 2013]
Variants in Alcaligenes faecalis: H144L/W187F (site-directed mutagenesis, the mutant shows activity with levulinnic acid, in contrast to the wild-type enzyme, and is engineered for production of 4-hydroxyvaleric acid, molecular docking simulation, overview) [Yeon 2013]; H144L (the mutant shows activity with levulinic acid) [Yeon 2014]; H144L/W187F (the mutant shows activity with levulinic acid) [Yeon 2014]; W187F (the mutant shows activity with levulinic acid) [Yeon 2014]; H144A (the mutant shows reduced catalytic efficiency with levulinic acid compared to the wild type enzyme) [Yeon 2016]; H144F (the mutant shows increased catalytic efficiency with levulinic acid compared to the wild type enzyme) [Yeon 2016]; H144I (the mutant shows increased catalytic efficiency with levulinic acid compared to the wild type enzyme) [Yeon 2016]; H144L (the mutant shows increased catalytic efficiency with levulinic acid compared to the wild type enzyme) [Yeon 2016]; H144L/W187A (the mutant shows reduced catalytic efficiency with levulinic acid compared to the wild type enzyme) [Yeon 2016]; H144L/W187F (the mutant shows strongly increased catalytic efficiency with levulinic acid compared to the wild type enzyme) [Yeon 2016]; H144L/W187I (the mutant shows reduced catalytic efficiency with levulinic acid compared to the wild type enzyme) [Yeon 2016]; H144L/W187L (the mutant shows strongly increased catalytic efficiency with levulinic acid compared to the wild type enzyme) [Yeon 2016]; H144L/W187V (the mutant shows reduced catalytic efficiency with levulinic acid compared to the wild type enzyme) [Yeon 2016]; H144V (the mutant shows wild type catalytic efficiency with levulinic acid) [Yeon 2016]; W187A (the mutant shows reduced catalytic efficiency with levulinic acid compared to the wild type enzyme) [Yeon 2016]; W187F (the mutant shows increased catalytic efficiency with levulinic acid compared to the wild type enzyme) [Yeon 2016]; W187I (the mutant shows reduced catalytic efficiency with levulinic acid compared to the wild type enzyme) [Yeon 2016]; W187L (the mutant shows reduced catalytic efficiency with levulinic acid compared to the wild type enzyme) [Yeon 2016]; W187V (the mutant shows reduced catalytic efficiency with levulinic acid compared to the wild type enzyme) [Yeon 2016]
Subunits in Alcaligenes faecalis: secondary and tertiary enzyme structure analysis, overview [Hoque 2008]; tetramer [Hoque 2009]; homotetramer (x-ray crystallography) [Kanazawa 2016]
pH optimum in Alcaligenes faecalis: 8.5 [Hoque 2009]; 6 (reduction reaction) [Yeon 2013]
Temperature optimum in Alcaligenes faecalis: 30 °C (reduction reaction) [Yeon 2013]
Stability in Alcaligenes faecalis: counterparts [Yeon 2014]; the enzyme with an N-terminal His-tag has approximately 1200fold higher catalytic efficiency than its C-terminal counterpart and exhibits higher catalytic efficiency for levulinic acid than the C-terminal [Yeon 2014]
Crystal structure in Alcaligenes faecalis: crystallization of the enzyme in the apo form and in the holo form with acetate as a substrate analogue, method screening, mother liquor consists of 30% w/v PEG 4000, 0.2 M sodium acetate trihydrate and 100 mM Tris-HCl, pH 8.5, at 20°C, X-ray diffraction structure determination and analysis at 2.2 A resolution, molecular-replacement method [Hoque 2008]; in the presence of the substrate D-3-hydroxybutyrate and the cofactor NAD+ at the optimum pH for the catalytic reaction. At 277 and 293 K using the hanging-drop vapour-diffusion method, to 2.3 A resolution. Structure is isomorphous to that of the complex with the substrate analogue acetate [Hoque 2009]; in complex with NAD+, malonate, or methylmalonate, hanging drop vapor diffusion method, using 30-34% (w/v) PEG 4000 [Kanazawa 2016]
Cloning in Alcaligenes faecalis: enzyme expression in Escherichia coli strain DH1 [Hoque 2008]; expression of C-terminally His-tagged wild-type and mutant enzymes in Escherichia coli strain BL21 (DE3) [Yeon 2013]; expressed in Escherichia coli BL21(DE3) cells [Yeon 2014, Yeon 2016]
Purification in Alcaligenes faecalis: recombinant enzyme from Escherichia coli strain DH1 by anion exchange chromatography, hydrophobic interaction chromatography using a gradient of 1-20% ammonium sulfate, and ultrafiltration [Hoque 2008]; recombinant C-terminally His-tagged wild-type and mutant enzymes from Escherichia coli strain BL21 (DE3) by nickel affinity chromatography [Yeon 2013]; Ni-NTA column chromatography [Yeon 2016]
Application in Alcaligenes faecalis: diagnostics (the enzyme is a useful marker in the assay of diabetes mellitus and/or ketoacidosis) [Hoque 2008]; synthesis (the engineered enzyme mutant H144L/W187F is used for production of 4-hydroxyvaleric acid, a monomer of bio-polyester and a precursor of bio-fuels, from levulinic acid) [Yeon 2013]
Names used in Alcaligenes faecalis: D-3-hydroxybutyrate dehydrogenase [Hoque 2008, Kanazawa 2016]; HBDH [Hoque 2008, Hoque 2009, Kanazawa 2016]; the enzyme belongs to the SDR family [Hoque 2008]; 3HBDH [Yeon 2013, Yeon 2014, Yeon 2016]

Protein in Bos taurus: studied in [Green 1996, Klein 1996, Adam 1993, Dalton 1993, McIntyre 1988, Cortese 1987, Dubois 1986, Burnett 1985, Phelps 1981a, McIntyre 1983, Phelps 1981b, McIntyre 1978, Tan 1975, Nielsen 1973a, Nielsen 1973b]
Reaction and mechanism in Bos taurus: (R)-3-hydroxybutanoate + NAD+ = acetoacetate + NADH + H+ (enzyme is completely dependent on the presence of phospholipid for activity) [Nielsen 1973a]
Natural substrates and products in Bos taurus: (R)-3-hydroxybutanoate + NAD+ <=> acetoacetate + NADH [Green 1996, Klein 1996, Adam 1993, Dalton 1993, McIntyre 1988, Cortese 1987, Dubois 1986, Burnett 1985, Phelps 1981a, McIntyre 1983, Phelps 1981b, McIntyre 1978, Tan 1975, Nielsen 1973a, Nielsen 1973b]
Substrates and products in Bos taurus: (R)-3-hydroxybutanoate + NAD+ <=> acetoacetate + NADH + H+ [Dalton 1993, McIntyre 1988, Phelps 1981b]; (R)-3-hydroxybutanoate + NAD+ -> acetoacetate + NADH + H+ [Dubois 1986]; (R)-3-hydroxybutanoate + 3-acetylpyridine adenine dinucleotide <=> acetoacetate + 3-acetylpyridine adenine dinucleotideH2 [Phelps 1981a]
Cofactors in Bos taurus: NAD+ [Green 1996, Klein 1996, Adam 1993, Dalton 1993, McIntyre 1988, Cortese 1987, Dubois 1986, Burnett 1985, Phelps 1981a, McIntyre 1983, Phelps 1981b, McIntyre 1978, Tan 1975, Nielsen 1973a, Nielsen 1973b]
Activators (+) in Bos taurus: phosphatidylcholine [Green 1996, Adam 1993, Dalton 1993, McIntyre 1988, Dubois 1986, Burnett 1985, Phelps 1981a, McIntyre 1983, Phelps 1981b, McIntyre 1978, Tan 1975, Nielsen 1973a, Nielsen 1973b]; phosphatidylcholine (required for formation of tight and functional complexes of enzyme with NAD+, coenzyme binding strengthens the interaction of the enzyme with phosphatidylcholine) [Klein 1996]; phosphatidylcholine (state of phosphatidylcholine determines nature of activation, noncooperative for soluble phosphatidylcholine, cooperative for bilayer phosphatidylcholine) [Cortese 1987]
Inhibitors (-) in Bos taurus: 3-hydroxybutyrate (substrate inhibition at concentrations above 20 mM, 50% inhibition at 200 mM, cyanylated enzyme is 3fold more active at high substrate concentration) [Dubois 1986]; 4-mercapto-3-nitrobenzoate (derivatization of enzyme sulfhydryl groups, less than 1% residual activity) [Dubois 1986]; Butanedione [Phelps 1981a]; diazenedicarboxylic acid bis(dimethylamide) (0.20 mM, activity can be recovered with dithiothreitol, enzyme contains a vicinal dithiol that is oxidized by diamide) [Phelps 1981a]; N-ethylmaleimide (irreversible inhibition) [Phelps 1981a]; Phenylglyoxal (extremely rapid inhibition) [Phelps 1981a]; diazenedicarboxylic acid bis(dimethylamide) (NAD+ protects against inhibition) [Phelps 1981b]; N-ethylmaleimide (NAD+ protects against inhibition) [Phelps 1981b]; p-chloromercuribenzoate (0.001 mM, extremely rapid inhibition, NAD+ and NADH protect against inhibition) [Phelps 1981b]; Phenylarsine oxide (NAD+ and NADH protect against inhibition) [Phelps 1981b]; Sodium sulfide (competitive vs. beta-hydroxybutyrate) [Phelps 1981b]; sodium sulfite (uncompetitive vs. NAD+ and acetoacetate, competitive vs. beta-hydroxybutyrate) [Phelps 1981b]; bromomalonate [Tan 1975]; chloromalonate [Tan 1975]; dimethylmalonate (15.3 mM, 50% inhibition, oxidation, 11.3% reduction) [Tan 1975]; Hydroxymalonate (4.8 mM, 50% inhibition, oxidation, 7.8 reduction) [Tan 1975]; malonate (9.5 mM, 50% inhibition, oxidation, 8.2 mM) [Tan 1975]; mesoxalate [Tan 1975]; methylmalonate (2.1 mM, 50% inhibition, oxidation) [Tan 1975]; KCl (80-100 mM, 50% inhibition) [Nielsen 1973b]; LiCl (80-100 mM, 50% inhibition) [Nielsen 1973b]; NaCl (80-100 mM, 50% inhibition) [Nielsen 1973b]; NADH (competitive vs. NAD+) [Nielsen 1973b]; NH4Cl (80-100 mM, 50% inhibition) [Nielsen 1973b]
KM in Bos taurus: 0.59 mM for (R)-3-hydroxybutanoate (submitochondrial vesicles) [Green 1996]; 0.95 mM for NAD+ (submitochondrial vesicles) [Green 1996]; 0.27 mM for NAD+ (240 mM Na+, purified enzyme, reconstituted with total mitochondrial phospholipids) [Dalton 1993]; 2.2 mM for (R)-3-hydroxybutanoate (240 mM Na+, purified enzyme, reconstituted with total mitochondrial phospholipids) [Dalton 1993]; 2.2 mM for (R)-3-hydroxybutanoate (tetrameric enzyme (BDH-I) reconstituted with mitochondrial phospholipid vesicles, in the presence of 240 mM Na+, at pH 7.4 and 37°C) [Dalton 1993]; 200 mM for (R)-3-hydroxybutanoate (240 mM Na+, purified enzyme, thiol group 1 modified with 1,1'-azobis(NN'-dimethylformamide), reconstituted with total mitochondrial phospholipids) [Dalton 1993]; 200 mM for (R)-3-hydroxybutanoate (enzyme form BDH-II, in the presence of 240 mM Na+, at pH 7.4 and 37°C) [Dalton 1993]; 290 mM for (R)-3-hydroxybutanoate (240 mM Na+, purified enzyme, thiol group 2 modified with 1,1'-azobis(NN'-dimethylformamide), reconstituted with total mitochondrial phospholipids) [Dalton 1993]; 290 mM for (R)-3-hydroxybutanoate (enzyme form BDH-III, in the presence of 240 mM Na+, at pH 7.4 and 37°C) [Dalton 1993]; 0.36 mM for NAD+ (heart 3-hydroxybutyrate dehydrogenase) [McIntyre 1988]; 1.05 mM for (R)-3-hydroxybutanoate (heart 3-hydroxybutyrate dehydrogenase) [McIntyre 1988]; 0.091 mM for NADH [Dubois 1986]; 0.164 mM for NADH (cyanylated enzyme) [Dubois 1986]; 0.55 mM for NAD+ [Dubois 1986]; 0.59 mM for acetoacetate [Dubois 1986]; 0.902 mM for NAD+ (cyanylated enzyme) [Dubois 1986]; 2.3 mM for (R)-3-hydroxybutanoate [Dubois 1986]; 8.7 mM for acetoacetate (cyanylated enzyme) [Dubois 1986]; 21 mM for (R)-3-hydroxybutanoate (cyanylated enzyme) [Dubois 1986]; 0.28 mM for 3-acetylpyridine adenine dinucleotide [Phelps 1981a]; 0.08 mM for NADH [Phelps 1981b]; 0.175 mM for NAD+ [Phelps 1981b]; 0.26 mM for acetoacetate [Phelps 1981b]; 0.8 mM for (R)-3-hydroxybutanoate [Phelps 1981b]
Specific activity in Bos taurus: 0.17 µmol/min/mg (solubilized apo-3-hydroxybutyrate dehydrogenase, reconstituted with phosphatidylcholine/phosphatidylethanolamine/diphosphatidylglycerol, 5/4/1) [Green 1996]; 0.52 µmol/min/mg (submitochondrial vesicles, membrane bound enzyme) [Green 1996]; 0.54 µmol/min/mg (submitochondrial vesicles) [Adam 1993, McIntyre 1978]; 86 µmol/min/mg (purified enzyme, reconstituted with mitochondrial phospholipids) [Adam 1993]; 145 µmol/min/mg (heart 3-hydroxybutyrate dehydrogenase, reconstituted with mitochondrial phospholipids) [McIntyre 1988]; 100 µmol/min/mg [Burnett 1985]; 0.02 µmol/min/mg (cofactor 3-acetylpyridine adenine dinucleotide) [Phelps 1981a]; 23.8 µmol/min/mg [Nielsen 1973a]
Localisation in Bos taurus: cytoplasm [Green 1996, Klein 1996, Adam 1993]; mitochondrion (located on the matrix face of the inner membrane) [Green 1996, McIntyre 1978]; mitochondrion [Klein 1996, Adam 1993, Dalton 1993, McIntyre 1988, Cortese 1987, Dubois 1986, Burnett 1985, Phelps 1981a, McIntyre 1983, Phelps 1981b, Nielsen 1973a]

References:
[Green 1996] Green, D.; Marks, a.R.; Fleischer, S.; McIntyre, J.O. Wild type and mutant human heart (R)-3-hydroxybutyrate dehydrogenase expressed in insect cells (1996), Biochemistry, 35, 8158-8165.
[Klein 1996] Klein, K.; Rudy, B.; McIntyre, J.O.; Fleischer, S.; Trommer, W.E. Specific interaction of(R)-3-hydroxybutyrate dehydrogenase with membrane phosphatidylcholine as studied by ESR spectroscopy in oriented phospholipid multilayers: coenzyme binding enhances the interaction with phosphatidylcholine (1996), Biochemistry, 35, 3044-3049.
[Adam 1993] Adam, Pascal; Duncan, T.M.; McIntyre, J.O.; Carter, C.E.; Fu, C.; Melin, M.; Latruffe, N.; Fleischer, S. Monoclonal antibodies for structure-function studies of (R)-3-hydroxybutyrate dehydrogenase, a lipid-dependent membrane-bound enzyme (1993), Biochem. J., 292, 863-872.
[Dalton 1993] Dalton, L.A.; McIntyre, J.O.; Fleischer, S. Effect of selective thiol-group derivatization on enzyme kinetics of (R)3-hydroxybutyrate dehydrogenase (1993), Biochem. J., 296, 563-569.
[McIntyre 1988] McIntyre, J.O.; Latruffe, N.; Brenner, S.C.; Fleischer, S. Comparison of 3-hydroxybutyrate dehydrogenase from bovine heart and rat liver mitochondria (1988), Arch. Biochem. Biophys., 262, 85-98.
[Cortese 1987] Cortese, J.D.; Fleischer, S. Noncooperative vs. cooperative reactivation of D-beta-hydroxybutyrate dehydrogenase: multiple equilibria for lecithin binding are determined by the physical state (soluble vs. bilayer) and composition of the phospholipids (1987), Biochemistry, 26, 5283-5293.
[Dubois 1986] Dubois, H.; Fritsche, T.M.; Trommer, W.E.; McIntyre, J.O.; Fleischer, S. Cyanylation of 3-hydroxybutyrate dehydrogenase (1986), Biol. Chem. Hoppe-Seyler, 367, 343-353.
[Burnett 1985] Burnett, B.K.; Khorana, H.G. A rapid and efficient procedure for the purification of mitochondrial beta-hydroxybutyrate dehydrogenase (1985), Biochim. Biophys. Acta, 815, 51-56.
[Phelps 1981a] Phelps, D.C.; Hatefi, Y. Inhibition of D(-)-beta-hydroxybutyrate dehydrogenase by butanedione, phenylglyoxal, and diethyl pyrocarbonate (1981), Biochemistry, 20, 459-463.
[McIntyre 1983] McIntyre, J.O.; Churchill, P.; Maurer, A.; Berenski, C.J.; Jung, C.Y.; Fleischer, S. Target size of D-beta-hydroxybutyrate dehydrogenase (1983), J. Biol. Chem., 258, 953-959.
[Phelps 1981b] Phelps, D.C.; Hatefi, Y. Inhibition of D(-)-beta-hydroxybutyrate dehydrogenase by modifiers of disulfides, thiols, and vicinal dithiols (1981), Biochemistry, 20, 453-458.
[McIntyre 1978] McIntyre, J.O.; Bock, H.G.O.; Fleischer, S. The orientation of D-beta-hydroxybutyrate dehydrogenase in the mitochondrial inner membrane (1978), Biochim. Biophys. Acta, 513, 255-267.
[Tan 1975] Tan, A.W.H.; Smith, C.M.; Aogaichi, T.; Plaut, G.W.E. Inhibition of D(-)-3-hydroxybutyrate dehydrogenase by malonate analoges (1975), Arch. Biochem. Biophys., 166, 164-173.
[Nielsen 1973a] Nielsen, N.C.; Fleischer, S. Mitochondrial D-beta-hydroxybutyrate dehydrogenase. III. Isolation and characterization (1973), J. Biol. Chem., 248, 2549-2555.
[Nielsen 1973b] Nielsen, N.C.; Zahler, W.L.; Fleischer, S. Mitochondrial D-beta-hydroxybutyrate dehydrogenase. IV. Kinetic analysis of reaction mechanism (1973), J. Biol. Chem., 248, 2556-2562.
[Nakajima 2005] Nakajima, Y.; Ito, K.; Ichihara, E.; Ogawa, K.; Egawa, T.; Xu, Y.; Yoshimoto, T. Crystallization and preliminary X-ray characterization of D-3-hydroxybutyrate dehydrogenase from Pseudomonas fragi (2005), Acta Crystallogr. Sect. F, 61, 36-38.
[Ito 2006] Ito, K.; Nakajima, Y.; Ichihara, E.; Ogawa, K.; Katayama, N.; Nakashima, K.; Yoshimoto, T. D-3-hydroxybutyrate dehydrogenase from Pseudomonas fragi: molecular cloning of the enzyme gene and crystal structure of the enzyme (2006), J. Mol. Biol., 355, 722-733.
[Hoque 2008] Hoque, M.M.; Shimizu, S.; Hossain, M.T.; Yamamoto, T.; Imamura, S.; Suzuki, K.; Tsunoda, M.; Amano, H.; Sekiguchi, T.; Takenaka, A. The structures of Alcaligenes faecalis D-3-hydroxybutyrate dehydrogenase before and after NAD+ and acetate binding suggest a dynamical reaction mechanism as a member of the SDR family (2008), Acta Crystallogr. Sect. D, 64, 496-505.
[Hoque 2009] Hoque, M.M.; Shimizu, S.; Juan, E.C.; Sato, Y.; Hossain, M.T.; Yamamoto, T.; Imamura, S.; Suzuki, K.; Amano, H.; Sekiguchi, T.; Tsunoda, M.; Takenaka, A. Structure of D-3-hydroxybutyrate dehydrogenase prepared in the presence of the substrate D-3-hydroxybutyrate and NAD+ (2009), Acta Crystallogr. Sect. F, 65, 331-335.
[Nakashima 2009] Nakashima, K.; Ito, K.; Nakajima, Y.; Yamazawa, R.; Miyakawa, S.; Yoshimoto, T. Closed complex of the D-3-hydroxybutyrate dehydrogenase induced by an enantiomeric competitive inhibitor (2009), J. Biochem., 145, 467-479.
[Yeon 2013] Yeon, Y.J.; Park, H.Y.; Yoo, Y.J. Enzymatic reduction of levulinic acid by engineering the substrate specificity of 3-hydroxybutyrate dehydrogenase (2013), Biores. Technol., 134, 377-380.
[Kanazawa 2016] Kanazawa, H.; Hoque, M.M.; Tsunoda, M.; Suzuki, K.; Yamamoto, T.; Kawai, G.; Kondo, J.; Takenaka, A. Structural insights into the catalytic reaction trigger and inhibition of D-3-hydroxybutyrate dehydrogenase (2016), Acta Crystallogr. Sect. F, 72, 507-515.
[Yeon 2014] Yeon, Y.; Park, H.; Park, H.; Yoo, Y. Effect of His-tag location on the catalytic activity of 3-hydroxybutyrate dehydrogenase (2014), Biotechnol. Bioprocess Eng., 19, 798-802.
[Yeon 2016] Yeon, Y.; Park, H.; Park, K.; Park, H.; Yoo, Y. Structural basis for the substrate specificity of 3-hydroxybutyrate dehydrogenase (2016), Biotechnol. Bioprocess Eng., 21, 364-372.